Pathway figure: Inflammation as A Precursor of Atherothrombosis, Diabetes and Early Vascular Aging
Paper: Inflammation as A Precursor of Atherothrombosis, Diabetes and Early Vascular Aging. Elena Barbu, et al. Int J Mol Sci. 2022 Jan;23(2):963. PMC8778078, F3
Candidate Homo sapiens genes, from OCR of the figure and alias matching: NLRP3, IL1B, IL18

Caption: The two main steps for full inflammasome activation. Initiation of the process is priming, which leads to increased expression of NLRP3 and pro-IL-1b via nuclear factor-kappa B. This acts as a second messenger for toll-like receptor activation via DAMPs or PAMPs; an alternative pathway is NF-kB stimulation by TNF receptor and TNF α. Triggering or full activation of the inflammasome is the final oligomerization of NLRP3 with procaspase-1 cleaving properties. It can be induced by intracellular signaling due to increased ROS generation by dysfunctional mitochondria, potassium efflux or calcium influx, or lysosomal lysis after LDL crystal endocytosis. (Reproduced with permission, []).
